Type: small molecule
Organism: Homo sapiens

Curated causal relations that act on it:
- ACADS (Short-chain specific acyl-CoA dehydrogenase, mitochondrial) up-regulates the quantity of [this small molecule] by chemical modification.
  Evidence (PMID 21237683; Homo sapiens): Long-chain fatty acids are an important source of energy in muscle and heart where the acyl-CoA dehydrogenases (ACADs) participate in consecutive cycles of β-oxidation to generate acetyl-CoA and reducing equivalents for generating energy.
- hexanoyl-CoA(4-) (small molecule) up-regulates the quantity of [this small molecule] as its precursor.
  Evidence (PMID 21237683; Homo sapiens): Long-chain fatty acids are an important source of energy in muscle and heart where the acyl-CoA dehydrogenases (ACADs) participate in consecutive cycles of β-oxidation to generate acetyl-CoA and reducing equivalents for generating energy.
- ECHS1 (Enoyl-CoA hydratase, mitochondrial) down-regulates the quantity of [this small molecule] by chemical modification.
  Evidence (PMID 40804397; Homo sapiens): The ECHS1 (short-chain enoyl-CoA hydratase 1) gene is critical for mitochondrial fatty acid β-oxidation and branched-chain amino acid metabolism. In particular, enzymatic assays and molecular characterization from the late 20th to early 21st century confirmed that ECHS1 catalyzes the hydration of short-chain enoyl-CoA, a key step in mitochondrial β-oxidation, essential for metabolic stability.

Regulated entity: trans-hex-2-enoyl-CoA(4-)
Identifier: CHEBI:62077